Kinetic measurements of one enzymatic reaction
Homo sapiens: ABC-type heme transporter (EC 7.6.2.5), ABCB6 (Q9NP58). Source: Cryo-electron microscopy structure of human ABCB6 transporter (PMID 33007128).
  forward direction

Reaction: Hemin + ABCB6 <-> Enzyme-ligand complex (SABIO-RK)